Pathway: S-adenosyl-L-methionine biosynthesis
Organism: Bacillus anthracis (strain CDC 684 / NRRL 3495)

Class: Amino-acid biosynthesis

Sub-pathway: S-adenosyl-L-methionine from L-methionine
Step 1 of 1: S-adenosylmethionine synthase, gene metK (BAMEG_5052), UniProt C3LAZ9, EC 2.5.1.6
  L-methionine + ATP + H2O = S-adenosyl-L-methionine + phosphate + diphosphate [RHEA:21080]
  Cofactors: Mg(2+), K(+)
  Location: Cytoplasm
  Function: Catalyzes the formation of S-adenosylmethionine (AdoMet) from methionine and ATP. The overall synthetic reaction is composed of two sequential steps, AdoMet formation and the subsequent tripolyphosphate hydrolysis which occurs prior to release of AdoMet from the enzyme.
  Evidence for the pathway: by sequence model
